Organism: Bos taurus
Type: enzyme
General function: Amino acid transport and metabolism

Associated metabolites:
Pyridoxal 5'-phosphate

Protein: Similar to aspartate aminotransferase (UniProt Q862R2, BMDBP00217)